Trifluoperazine maleate (JAN)
KEGG drug D01448

[Properties]
* Formula: C21H24F3N3S. (C4H4O4)2
* Exact mass: 639.1862
* Mol weight: 639.64

[Efficacy]
* Antipsychotic, Dopamine D2 receptor antagonist

[Targets]
* DRD2

[Pathways of the targets]
* Neuroactive ligand-receptor interaction (hsa04080)
* Dopaminergic synapse (hsa04728)

[Class]
* Neuropsychiatric agent
* DG01478  Dopamine antagonist
* DG01474  Dopamine D2-receptor antagonist
* DG03200  Antipsychotic agent
* DG01905  Phenothiazine antipsychotics

[Classification]
* Anatomical Therapeutic Chemical (ATC) classification > N NERVOUS SYSTEM > N05 PSYCHOLEPTICS > N05A ANTIPSYCHOTICS > N05AB Phenothiazines with piperazine structure > N05AB06 Trifluoperazine
* Drug groups > Neuropsychiatric agent > DG01478  Dopamine antagonist > DG01474  Dopamine D2-receptor antagonist > DG00877  Trifluoperazine
* Drug groups > Neuropsychiatric agent > DG03200  Antipsychotic agent > DG01905  Phenothiazine antipsychotics > DG00877  Trifluoperazine
* Target-based classification of drugs > G Protein-coupled receptors > Rhodopsin family > Dopamine > DRD2

[Comment]
* Phenothiazine derivative
* ATC code: N05AB06
* Chemical structure group: DG00877
* Product (DG00877): D00799<US>

[Cross-references]
* CAS: 605-75-4
* PubChem: 7848511
* ChEBI: 32259
* LigandBox: D01448
